# aldehyde:flavodoxin oxidoreductase (FAD-independent)
KEGG reaction R13670

[Equation]
Aldehyde + Oxidized flavodoxin + H2O <=> Carboxylate + Reduced flavodoxin

[Substrate-product pairs]
* Carboxylate / Aldehyde (RC00071)

[Enzymes]
* 1.2.99.8 glyceraldehyde dehydrogenase (FAD-containing) (EC 1.2.8.2)
